# NEUROD1 (neuronal differentiation 1)

Organism: Homo sapiens
Source: OmniPath curated transcription factor targets

Targets, with the resources that list them (3):
- IGFBP2 (insulin like growth factor binding protein 2): CollecTRI, DoRothEA, ExTRI, GEREDB, HTRI, HTRIdb; PMID 19679880
- SCT (secretin): CollecTRI, DoRothEA, ExTRI, GEREDB, HTRI, HTRIdb; PMID 10807420, 11788592, 15118068, 16888194, 17875929, 19372104, 9108015, 9512516
- INS (insulin): CollecTRI, DoRothEA, ExTRI, HOCOMOCO, KEGG, NTNU.Curated, Pavlidis2021, TRRUST; PMID 10545951, 10636926, 11549279, 11756538, 11799123, 12426319, 12665509, 12684063 and 33 more
